MNXR121052: reaction in the MetaNetX namespace

Reaction: S-(1-hydroxy-2-oxopropyl)-L-cysteine residue = methylglyoxal + [Protein]-L-cysteine
Not balanced or not checked.
Compounds:
- S-(1-hydroxy-2-oxopropyl)-L-cysteine residue (MNXM163572; chebi:131710), C6H9NO3S*2, charge 0, SMILES [*]N[C@@H](CSC(O)C(C)=O)C([*])=O
- methylglyoxal (MNXM310; chebi:17158), C3H4O2, charge 0, SMILES CC(=O)C=O
- [Protein]-L-cysteine (MNXM73306; keggC:C02743), C4H6N2O2S*2, charge 0, SMILES [*]NC(=O)[C@H](CS)NC([*])=O

The same reaction in each source database:
- MetaCyc RXN-17633: methylglyoxal + a [protein]-L-cysteine => an S-(1-hydroxy-2-oxopropyl)-[protein]-L-cysteine
